Complex: ATF2-c-Jun complex
Species: Rattus norvegicus
Database: CORUM
Description: The authors conclude that ATF2 and c-Jun are activated to bind to the ATF/CRE promoter motif in vivo, and c-Myc is also recruited to this region of ATF3 in response to serum.
Functions: cell cycle; regulation of RNA biosynthetic process; regulation of transcription, DNA-templated; DNA binding; response to stress; nucleus
Purification: coimmunoprecipitation;  chromatin immunoprecipitation assays
Reference: PMID 15990869

Subunits (2):
- Atf2 (activating transcription factor 2): Cyclic AMP-dependent transcription factor ATF-2
- Jun (Jun proto-oncogene, AP-1 transcription factor subunit): Transcription factor AP-1
